MNXR147668: Naringenin chalcone isomerase

Reaction: 2',4,4',6'-tetrahydroxychalcone (MNXM727324) = naringenin (MNXM738153)
Mass and charge balanced.
Compounds:
- 2',4,4',6'-tetrahydroxychalcone (MNXM727324; chebi:15413), C15H12O5, charge 0, SMILES O=C(/C=C/C1=CC=C(O)C=C1)C1=C(O)C=C(O)C=C1O
- naringenin (MNXM738153; chebi:50202), C15H12O5, charge 0, SMILES O=C1CC(C2=CC=C(O)C=C2)OC2=CC(O)=CC(O)=C12
EC numbers: 5.5.1.6 (chalcone isomerase)

The same reaction in each source database:
- SABIO-RK 2380: Naringenin = Naringenin chalcone
- ModelSEED rxn19170 (Naringenin chalcone isomerase; APIGNAR-RXN.c): H+ + Isosalipurpol = Naringenin
